LPLAT2 (Lysophospholipid acyltransferase 2, Q9CAN8), Arabidopsis thaliana
============================================================

Lipid metabolism enzyme curated in SwissLipids (SLP:000001898). Curated reactions: 3.

1. (9Z)-octadecenoyl-CoA + 1-(9Z-octadecenoyl)-sn-glycero-3-phosphocholine => CoA + 1,2-di-(9Z-octadecenoyl)-sn-glycero-3-phosphocholine (RHEA:37388)
2. 1-(9Z-octadecenoyl)-sn-glycero-3-phosphocholine + (9Z,12Z)-octadecadienoyl-CoA => 1-(9Z-octadecenoyl)-2-(9Z,12Z-octadecadienoyl)-sn-glycero-3-phosphocholine + CoA (RHEA:37392)
3. 1 1-(9Z-octadecenoyl)-sn-glycero-3-phosphocholine + 1 (9Z,12Z,15Z)-octadecatrienoyl-CoA => 1 1-(9Z-octadecenoyl)-2-(9Z,12Z,15Z-octadecatrienoyl)-sn-glycero-3-phosphocholine + 1 CoA (RHEA:56409)